RHEA:71799: Ca(2+)(in) + H(+)(out) = Ca(2+)(out) + H(+)(in)

Participants:
- Ca(2+) [calcium(2+)] (inside): CHEBI:29108; formula Ca, charge 2; SMILES [Ca+2]
- H(+) [hydron] (outside): CHEBI:15378; formula H, charge 1; SMILES [H+]
- Ca(2+) [calcium(2+)] (outside): CHEBI:29108; formula Ca, charge 2; SMILES [Ca+2]
- H(+) [hydron] (inside): CHEBI:15378; formula H, charge 1; SMILES [H+]
Reaction SMILES (left to right): [Ca+2].[H+]>>[Ca+2].[H+]
Status: approved, transport across a membrane, chemically balanced.
Gene Ontology function: GO:0015369 calcium:proton antiporter activity
Cross-references: Reactome R-HSA-418365.3; Reactome R-HSA-427910.4
Specific form of: Ca(2+)(in) + n H(+)(out) = Ca(2+)(out) + n H(+)(in) (RHEA:76631)

Enzymes curated in Swiss-Prot (2 proteins, 2 organisms):
- Arabidopsis thaliana (Mouse-ear cress): DLDG1, Protein DAY-LENGTH-DEPENDENT DELAYED-GREENING 1, chloroplastic (Q8RXP7; experimental; PMID:31665522)
- Escherichia coli (strain K12): chaA, Sodium-potassium/proton antiporter ChaA (P31801; physiological direction left-to-right; experimental; PMID:8496184)

Literature: PMID:8496184
